MNXR200769: reaction in the MetaNetX namespace

Reaction: 5-methylaminomethyl-S-(2E)-geranyl-thiouridine(34) in tRNA + selenophosphate = 5-methylaminomethyl-2-(Se-phospho)selenouridine(34) in tRNA + (2E)-thiogeraniol
Not balanced or not checked.
Compounds:
- 5-methylaminomethyl-S-(2E)-geranyl-thiouridine(34) in tRNA (MNXM1090933; rheaG:14654)
- selenophosphate (MNXM1339; chebi:16144), O3PSe, charge -3, SMILES [O-]P([O-])([O-])=[Se]
- 5-methylaminomethyl-2-(Se-phospho)selenouridine(34) in tRNA (MNXM1563203; rheaG:15523)
- (2E)-thiogeraniol (MNXM747298; chebi:143703), C10H18S, charge 0, SMILES CC(C)=CCC/C(C)=C/CS

The same reaction in each source database:
- Rhea 60172: 5-methylaminomethyl-S-(2E)-geranyl-thiouridine(34) in tRNA + selenophosphate + H(+) = 5-methylaminomethyl-2-(Se-phospho)selenouridine(34) in tRNA + (2E)-thiogeraniol
